Reaction: Aspartyl-Glutamate (MNXM744648) [side 1] = Aspartyl-Glutamate (MNXM744648) [side 2]
Mass and charge balanced. Transport between compartments.
Compounds:
- Aspartyl-Glutamate (MNXM744648; biggM:aspglu), C9H12N2O7, charge -2, SMILES N[C@H](CC(=O)[O-])C(=O)NC(CCC(=O)[O-])C(=O)O

The same reaction in each source database:
- BiGG: Aspartyl-Glutamate [model boundary] = Aspartyl-Glutamate [extracellular]

Names: Exchange of AspGlu

Source identifiers: BiGG EX_aspglu_e
MetaNetX MNXR156714
